Reaction: ADP-beta-D-ribose = H2O
Not balanced or not checked.
Compounds:
- ADP-beta-D-ribose (MNXM1104545; chebi:191409), C15H23N5O14P2, charge 0, SMILES NC1=C2N=CN([C@@H]3O[C@H](COP(=O)(O)OP(=O)(O)OC[C@H]4O[C@@H](O)[C@H](O)[C@@H]4O)[C@@H](O)[C@H]3O)C2=NC=N1
- H2O (WATER; mnx:WATER), H2O, charge 0, SMILES [H]O[H]

The same reaction in each source database:
- ModelSEED: H2O = ADPribose

Names: poly(ADP-ribose) glycohydrolase
EC numbers: 3.2.1.143 (poly(ADP-ribose) glycohydrolase)
Source identifiers: ModelSEED rxn41840
MetaNetX MNXR184269
